Text mining of the figure suggests these Homo sapiens genes: MAP2K2, RPTOR, CA2, NTRK2, MAP2K1, MTOR, AKT1, DLG4, BDNF, FASTK, MAPK3, AKT2, AKT3, MAPK1, GRIA1, EEF2K

Caption: Alcohol affects local translation of proteins in amygdala of alcohol-dependent rats. Alcohol exposure using conditioning chambers, as well as a non-pharmacologically active alcohol injection (priming) that served as an odor-taste cue, increased mTORC1 (mammalian target of rapamycin complex 1) activation and the phosphorylation/activation of its downstream substrates, such as eukaryotic translation initiation factor-4E binding protein (4E-BP), S6 kinase (S6K) and the S6K substrates, and increased expression of post-synaptic density-95 (PSD95) and the AMPA receptor GluA1 subunit (). These effects were abolished by the mTORC1 inhibitor, rapamycin. A second pathway by which alcohol mediates synaptic translation is by increasing extracellular glutamate. This leads to activation of voltage-dependent Ca2+ channels (VDCCs) and activity-dependent release of brain-derived neurotrophic factor (BDNF). BDNF then binds and stimulates its receptor, tropomyosin-related kinase B (TrkB), activating downstream signaling pathways, including phosphatidyl inositol-3 kinase (PI3K), Akt and Ras, stimulating mTORC1, which culminates in the signaling effects described above. The increased GluA1-subunits are inserted into the membrane, increasing excitation and alcohol-sensitive substrates. Thus, mTORC1 activation mediates the translation of specific synaptic proteins that are important in plasticity processes. Figure and legend were adapted from . Abbreviations: 4E-BP, 4E binding protein; eEF2K, eukaryotic elongation factor-2 kinase; ERK, extracellular signal-regulated kinase; MEK, MAP/ERK kinase; P indicates phosphorylated protein.
Paper: Synaptic adaptations by alcohol and drugs of abuse: changes in microRNA expression and mRNA regulation. Dana Most, et al. Front Mol Neurosci. 2014;7:85. PMC4267177, F1
Pathway figure: Alcohol affects local translation of proteins in amygdala of alcohol-dependent rats
